Pathway figure: Concentration (nmol/mg DCW) of metabolites involved in the GlcNAc metabolic pathway and central metabolism in S
Paper: Widespread effect of N-acetyl-d-glucosamine assimilation on the metabolisms of amino acids, purines, and pyrimidines in Scheffersomyces stipitis. Kentaro Inokuma, et al. Microb Cell Fact. 2018;17:153. PMC6154936, F3

Caption: Concentration (nmol/mg DCW) of metabolites involved in the GlcNAc metabolic pathway and central metabolism in S. stipitis NBRC10063 after fermenting glucose (orange bars), xylose (blue bars), or GlcNAc (red bars) for 24 h. Arrows indicate the main direction of metabolic flow. Dashed arrows indicate reactions involving more than one enzymatic step. Metabolites written in brown were not analyzed in this study. Data are presented as the means ± standard deviation (n = 3). 1,3-BPG: 1,3-bisphosphoglycerate; 2-PG: 2-phosphoglycerate; 3-PG: 3-phosphoglycerate; 6-P gluconate: 6-phosphogluconate; DHAP: dihydroxyacetone phosphate; E4P: erythrose-4-phosphate; F1,6BP: fructose-1,6-bisphosphate; F6P: fructose-6-phosphate; G3P: glyceraldehyde-3-phosphate; G6P: glucose-6-phosphate; GlcN: glucosamine; GlcN1P: glucosamine-1-phosphate; GlcN6P: glucosamine-6-phosphate; GlcNAc: N-acetyl-d-glucosamine; GlcNAc1P: N-acetyl-d-glucosamine-1-phosphate; GlcNAc6P: N-acetyl-d-glucosamine-6-phosphate; Glycerol3P: glycerol-3-phosphate; NAD+: nicotinamide adenine dinucleotide; NADP+: nicotinamide adenine dinucleotide phosphate; PEP: phosphoenolpyruvate; Ru5P: ribulose-5-phosphate; R5P: ribose-5-phosphate; S7P: sedoheptulose-7-phosphate; UDP-GlcNAc: uridine diphosphate-N-acetyl-d-glucosamine; Xu5P: xylulose-5-phosphate
